Ligand: NPF
Organism: Drosophila melanogaster
Protein name: Neuropeptide F

Receptors in cell-cell communication lists:
1. NPFR (Neuropeptide F receptor): listed by FlyPhoneDB, FlyPhoneDB2; other; high rank; annotation